LFNG (Homo sapiens): relations recorded in KEGG
The pairs below are inferred automatically from reactions and complexes. Any citations are for those, not for the pair itself.

LFNG catalyses a step that follows the step catalysed by A4GALT; ABO; ALG13; ALG14; ALG5; B3GALNT1; B3GALT1; B3GALT2; B3GALT4; B3GALT5; B3GALT6; B3GAT2; B3GNT3; B3GNT5; B3GNT6; B4GALNT1; B4GALT1; B4GALT2; B4GALT4; B4GALT5; B4GALT7; B4GAT1; C1GALT1; CHPF2; CHSY1.
LFNG catalyses a step that follows the step catalysed by CSGALNACT2; DPAGT1; DPM2; EXT1; EXTL1; EXTL3; GALNT4; GBGT1; GCNT1; GCNT2; GCNT3; GCNT4; MGAT1; MGAT2; MGAT3; MGAT4B; MGAT4C; MGAT5; PIGA; PIGC; PIGH; PIGP; PIGQ; PIGY; XYLT1.
LFNG catalyses a step that follows the step catalysed by XYLT2.
LFNG catalyses a step that precedes the step catalysed by A4GALT; ABO; ALG13; ALG14; ALG5; B3GALNT1; B3GALT4; B3GALT5; B3GNT3; B3GNT5; B3GNT6; B4GALNT1; B4GAT1; C1GALT1; CHPF2; CHSY1; CSGALNACT2; DPAGT1; DPM2; EXT1; EXTL1; EXTL3; GALNT4; GBGT1; GCNT1.
LFNG catalyses a step that precedes the step catalysed by GCNT2; GCNT3; GCNT4; MGAT1; MGAT2; MGAT3; MGAT4B; MGAT4C; MGAT5; PIGA; PIGC; PIGH; PIGP; PIGQ; PIGY.